# Deleted entry
EC 3.2.1.13
Class: Hydrolases > Glycosylases > Glycosidases, i.e. enzymes that hydrolyse O- and S-glycosyl compounds

[Comment]
  Deleted entry: cyclohexaglucanase. Now included with EC 3.2.1.54 cyclomaltodextrinase

[History]
  EC 3.2.1.13 created 1961, deleted 1976
